A KEGG ortholog group

Reactions catalysed:
  D-Fructose 1,6-bisphosphate <=> Glycerone phosphate + D-Glyceraldehyde 3-phosphate (R01068)
  beta-D-Fructose 1,6-bisphosphate <=> Glycerone phosphate + D-Glyceraldehyde 3-phosphate (R01070)
  D-Fructose 1-phosphate <=> Glycerone phosphate + D-Glyceraldehyde (R02568)
  L-Aspartate 4-semialdehyde + 6-Deoxy-5-ketofructose 1-phosphate <=> 2-Amino-3,7-dideoxy-D-threo-hept-6-ulosonic acid + Hydroxypyruvaldehyde phosphate (R08568)

Pathways:
  Glycolysis / Gluconeogenesis (map00010)
  Pentose phosphate pathway (map00030)
  Fructose and mannose metabolism (map00051)
  Phenylalanine, tyrosine and tryptophan biosynthesis (map00400)
  Methane metabolism (map00680)
  Metabolic pathways (map01100)
  Biosynthesis of secondary metabolites (map01110)
  Microbial metabolism in diverse environments (map01120)
  Carbon metabolism (map01200)
  Biosynthesis of amino acids (map01230)

Modules:
  Glycolysis (Embden-Meyerhof pathway), glucose => pyruvate (M00001)

Functional classification:
  Enzymes > 2. Transferases > 2.2  Transferring aldehyde or ketonic groups > 2.2.1  Transketolases and transaldolases > 2.2.1.10  2-amino-3,7-dideoxy-D-threo-hept-6-ulosonate synthase
  Enzymes > 4. Lyases > 4.1  Carbon-carbon lyases > 4.1.2  Aldehyde-lyases > 4.1.2.13  fructose-bisphosphate aldolase

The ortholog described above: fructose-bisphosphate aldolase / 2-amino-3,7-dideoxy-D-threo-hept-6-ulosonate synthase
KEGG ortholog K16306
EC: 4.1.2.13, 2.2.1.10

Cross-references:
  COG: COG1830
  GO: 0004332

References:
  Samland AK et al. MJ0400 from Methanocaldococcus jannaschii exhibits fructose-1,6-bisphosphate aldolase activity. FEMS Microbiol Lett 281:36-41 (2008) doi:10.1111/j.1574-6968.2008.01079.x
  White RH. L-Aspartate semialdehyde and a 6-deoxy-5-ketohexose 1-phosphate are the precursors to the aromatic amino acids in Methanocaldococcus jannaschii. Biochemistry 43:7618-27 (2004) doi:10.1021/bi0495127
